Possible Homo sapiens genes, matched automatically to the figure's text: C5AR1, C5AR2, DDX41

Caption: The top of the figure illustrates how C5aR1 signaling protects host cells against LM-mediated apoptosis by suppressing IFN-β expression via early as well as sustained inhibition of the cyclic dinucleotide-activated surveillance pathway, which involves DDX41, STING, as well as other intracellular protein mediators (see reference for more details). Also shown in the top of the figure is how C5aR2 acts as a decoy receptor during LM infection by impairing to some degree C5aR1 suppression of IFN-β production. In the bottom part of the figure, C5aR1 and C5aR2 are depicted suppressing NF-KB-mediated expression of IFN-γ during the early stage of LM infection. Importantly, neither the C5aR2 actions as a decoy receptor nor the C5aR1/C5aR2 suppression of IFN-γ during the early stage of infection are able to override the overall and sustained host protection provided by C5aR1 impairment of IFN-β expression in this systemic model of LM.
Paper: The Second Receptor for C5a, C5aR2, is Detrimental to Mice during Systemic Infection with Listeria monocytogenes. Stacey L. Mueller-Ortiz, et al. J Immunol. ;203(10):2701-2711. PMC6861014, F7
Pathway figure: Model depicting the regulation of the host cellular response to systemic LM infection by C5aR1 and C5aR2
